Arbaclofen placarbil (USAN/INN)
KEGG drug D08861

[Properties]
  Formula: C19H26ClNO6
  Exact mass: 399.1449
  Mol weight: 399.86

[Efficacy]
  Antispasmodic, GABA-B receptor agonist

[Targets]
  GABBR

[Pathways of the targets]
  cAMP signaling pathway (hsa04024)
  Neuroactive ligand-receptor interaction (hsa04080)
  GABAergic synapse (hsa04727)

[Class]
  Neuropsychiatric agent
  DG01565  GABA-B receptor agonist

[Classification]
  Drug groups > Neuropsychiatric agent > DG01565  GABA-B receptor agonist > DG01354  Arbaclofen
  Target-based classification of drugs > G Protein-coupled receptors > Metabotropic glutamate receptor family > GABA (metabotropic) > GABBR
  Prodrugs [br08324.html]

[Comment]
  Active form of prodrug: Arbaclofen (R-Baclofen)
  Treatment of gastro-esophageal reflux disease (GERD) and spasticity
  Chemical structure group: DG01354

[Cross-references]
  CAS: 847353-30-4
  PubChem: 96025544
  LigandBox: D08861
